# RLIM (ring finger protein, LIM domain interacting)

Organism: Homo sapiens
Source: PhosphoSitePlus regulatory sites

Modified sites with a known effect (1):
- S215 phosphorylation: QRRARSRsPDHRRTR | function: intracellular localization | process: cell motility, induced; apoptosis, inhibited | note: phosphorylated S214 (human) or S215 (murine) RNF12 is localized in nucleus;  shuttling of RNF12 is important for promoting cell motility and alveolar cell survival | PMID 23904271

Protein type: EC 6.3.2.-; Ligase; Transcription, coactivator/corepressor; UBIQUITIN LIGASE; Ubiquitin conjugating system; Ubiquitin ligase
UniProt: Q9NVW2
